Organisms with evidence: Saccharomyces cerevisiae, Homo sapiens, Hevea brasiliensis, Penicillium aethiopicum, Arabidopsis thaliana, Methanothermobacter marburgensis str. Marburg, Mentha x piperita, Capsicum annuum, Artemisia annua, Escherichia coli str. K-12 substr. MG1655, Ips pini, Clarkia breweri, Aspergillus stellatus, Picea abies, Solanum lycopersicum, Abies grandis
Source: MetaCyc
The source copy stores no step order; order and directions below are inferred from shared metabolites.

Reaction steps:
1. prenyl diphosphate + isopentenyl diphosphate => geranyl diphosphate + diphosphate (EC 2.5.1.1)
   enzyme: dimethylallyltransferase [Saccharomyces cerevisiae], encoded by FPP1 (YJL167W); located in cytoplasm
   enzyme: dimethylallyltransferase [Homo sapiens], encoded by FDPS (P14324); cofactors: Mg2+
   enzyme: geranyl pyrophosphate synthase [Hevea brasiliensis], encoded by hbgg (Q94ID7)
   enzyme: geranyl diphosphate synthase [Penicillium aethiopicum], encoded by VrtD (D7PHZ5)
   enzyme: geranylpyrophosphate synthase [Arabidopsis thaliana], encoded by GPPS (At2g34630); located in chloroplast
   enzyme: dimethylallyltranstransferase [Methanothermobacter marburgensis], encoded by idsA (MTBMA_c05390); activated by Mn2+ (allosteric), Mg2+ (allosteric)
   enzyme: geranyl pyrophosphate synthase [Mentha x piperita], encoded by GPPS-lsu (Q9SBR3) + GPPS-ssu (Q9SBR4); inhibited by zoledronate (competitive), pamidronate, minodronate (competitive), alendronate, herbicide 14A, risedronate
   enzyme: geranyl diphosphate synthase, gene not recorded (protein GPPS.SSU + GPPS.LSU)
   enzyme: geranyl diphosphate synthase, gene not recorded (protein stellata-2,6,19-triene synthase); cofactors: Mg2+
   enzyme: geranyl pyrophosphate synthase [Capsicum annuum], encoded by GGPPS (P80042)
   enzyme: dimethylallyltransferase [Homo sapiens], encoded by GGPS1 (O95749)
   enzyme: dimethylallyltranstransferase [Artemisia annua], encoded by FPS1 (CTI12_AA043570)
   enzyme: dimethylallyltranstransferase [Arabidopsis thaliana], encoded by FPS1 (At5g47770)
   enzyme: geranyl diphosphate synthase [Escherichia coli], encoded by ispA (b0421); cofactors: Mg2+; inhibited by iodoacetamide; located in cytosol
   enzyme: geranyl diphosphate synthase [Ips pini], encoded by GPPS (Q58GE8)
   enzyme: geranyl diphosphate synthase [Clarkia breweri], encoded by GPPS.LSU, GPPS.SSU
   enzyme: geranyl diphosphate synthase [Aspergillus stellatus], encoded by Stl-SS
2. geranyl diphosphate => β-myrcene + diphosphate (EC 4.2.3.15)
   enzyme: myrcene synthase [Picea abies], encoded by TPS-Myr (Q675K9), TPS-Lim (Q675L1), TPS-Car (Q84SM8)
   enzyme: β-myrcene synthase [Picea abies], encoded by TPS-Lin (Q675L2), TPS-Pin (Q675L3)
   enzyme: β-myrcene synthase [Solanum lycopersicum], encoded by MTS2 (Q1XBU4)
   enzyme: myrcene synthase [Abies grandis], encoded by g-myr (O24474), f-δsel1 (O64404), f-γhum (O64405)
   enzyme: myrcene synthase [Arabidopsis thaliana], encoded by TPS10 (At2g24210), TPS-Cin
   enzyme: myrcene synthase [Ips pini], encoded by GPPS (Q58GE8)
   enzyme: myrcene synthase, gene not recorded (protein 1,8-cineole synthase)
3. β-myrcene + a reduced [NADPH-hemoprotein reductase] + oxygen => (4S)-(+)-ipsdienol + an oxidized [NADPH-hemoprotein reductase] + H2O (EC 1.14.14.31)
   enzyme: (4S)-(+)-ipsdienol synthase [Ips pini], encoded by CYP9T2 (Q00G65), CYP9T3 (M1JEK6)
4. β-myrcene + a reduced [NADPH-hemoprotein reductase] + oxygen => (4R)-(-)-ipsdienol + an oxidized [NADPH-hemoprotein reductase] + H2O (EC 1.14.14.31)
   enzyme: (4R)-(-)-ipsdienol synthase [Ips pini], encoded by CYP9T3 (M1JEK6), CYP9T2 (Q00G65)
   follows step 2

Genes (28): FPP1, FDPS, hbgg, VrtD, GPPS, idsA, GPPS-lsu, GPPS-ssu, GGPPS, GGPS1, FPS1, ispA, GPPS.LSU, GPPS.SSU, Stl-SS, TPS-Myr, TPS-Lim, TPS-Lin, TPS-Pin, MTS2, g-myr, f-δsel1, TPS10, f-γhum, TPS-Car, TPS-Cin, CYP9T2, CYP9T3

The pathway described above is: ipsdienol biosynthesis

Identifier: PWY-7410
Pathway class: Hormone, Neurotransmitter, and Signaling Molecule Biosynthesis; Monoterpenoid Biosynthesis
Expected taxonomic range: Insecta
